# N-Formyl-L-methionylaminoacyl-tRNA
KEGG compound C04258

Properties
Formula: C18H28N2O13PSR3(C5H8O6PR)n

Reactions
N-Formyl-L-methionylaminoacyl-tRNA + H2O <=> Formate + L-Methionylaminoacyl-tRNA (R04268, EC 3.5.1.88)

Comment
Generic compound in reaction hierarchy

Cross-references
PubChem: 6923
